SO1578 regulon
Shewanella woodyi ATCC 51908, RegPrecise 3

Biological process: Glutathione metabolism
Regulator family: TetR
Regulator locus tag: Swoo_3433
Regulog: SO1578 - Shewanellaceae
Regulator type: Transcription factor
Regulation mode: repressor
Size: 3 genes in 2 operons
Method: comparative genomics reconstruction; positions are relative to the first gene's start codon

Regulated operons:
Operon SO1577-SO1576
  Sites: TTGACCGAACGTTTAGCTAT at -97 (score 5); CTAACCGATCGTTCAGTTAA at -62 (score 6.6)
  SO1577 (Swoo_3434): Glutathione S-transferase (EC 2.5.1.18)
  SO1576 (Swoo_3435): Glutathione S-transferase (EC 2.5.1.18)
Operon SO1578
  Sites: TTAACTGAACGATCGGTTAG at -90 (score 6.6); ATAGCTAAACGTTCGGTCAA at -55 (score 5)
  SO1578 (Swoo_3433): Transcriptional regulator, TetR family
